Lipt2, lipoyl(octanoyl) transferase 2 (putative) (Rattus norvegicus)
============================================================

Lipid-related gene in the LIPID MAPS Proteome Database (LMP013523). Gene ID 365314. UniProt D3Z9Z2.

Synonyms: RGD1305211;
Alternate names: putative lipoyltransferase 2, mitochondrial;
Map Location: 1q32
EC Number: 2.3.1.181
Catalytic Activity: Octanoyl-[acyl-carrier-protein] + protein = protein N(6)-(octanoyl)lysine + [acyl-carrier-protein]
Function: Catalyzes the transfer of endogenously produced octanoic acid from octanoyl-acyl-carrier-protein onto the lipoyl domains of lipoate-dependent enzymes. Lipoyl-ACP can also act as a substrate although octanoyl-ACP is likely to be the physiological substrate
Pathway: Protein modification; protein lipoylation via endogenous pathway; protein N(6)-(lipoyl)lysine from octanoyl-[acyl-carrier- protein]: step 1/2
Similarity: Belongs to the LipB family
Subcellular Location: Mitochondrion .
KEGG pathways: Lipoic acid metabolism; Metabolic pathways
GO function: lipoyl(octanoyl) transferase activity (IEA); octanoyltransferase activity (IEA)
GO process: cellular protein modification process (IEA); lipoate biosynthetic process (IEA)
GO component: mitochondrion (IEA)
Domains: Biotin/lipoate A/B protein ligase; Octanoyltransferase